# (+/-)-gamma-Lycorane
KEGG compound C12243

[Properties]
- Formula: C16H19NO2
- Exact mass: 257.1416
- Mol weight: 257.3276

[Cross-references]
- PubChem: 14388
- ChEBI: 31026
- NIKKAJI: J2.781.624J
